Reaction: (+)-phytocassane B (MNXM114779) = ent-cassa-12,15-diene-2beta,3beta-diol-11-one (MNXM116118)
Not balanced or not checked.
Compounds:
- (+)-phytocassane B (MNXM114779; chebi:72666), C20H30O4, charge 0, SMILES C=CC1=CC(=O)[C@@H]2[C@H](CC[C@@H]3C(C)(C)[C@H](O)[C@H](O)[C@H](O)[C@@]23C)[C@@H]1C
- ent-cassa-12,15-diene-2beta,3beta-diol-11-one (MNXM116118; metacycM:CPD-16676), C20H30O3, charge 0, SMILES C=CC1=CC(=O)[C@@H]2C(CC[C@@H]3C(C)(C)[C@H](O)[C@H](O)C[C@@]23C)[C@@H]1C

The same reaction in each source database:
- ModelSEED: ent-cassa-12,15-diene-2,3alpha-ol-11-keto = phytocassane B

Names: RXN4KF-198.c

Source identifiers: ModelSEED rxn28857
MetaNetX MNXR178574
